L-alanine biosynthesis I

Organisms with evidence: Pseudomonas aeruginosa, Escherichia coli str. K-12 substr. MG1655, Methanococcus aeolicus, Saccharomyces cerevisiae
Source: MetaCyc

Steps:
1. L-glutamate + 3-methyl-2-oxobutanoate <=> L-valine + 2-oxoglutarate (EC 2.6.1.42; BRANCHED-CHAINAMINOTRANSFERVAL-RXN)
   enzyme: L-valine:2-oxoglutarate aminotransferase [Pseudomonas aeruginosa], encoded by ilvE (PA5013); cofactors: pyridoxal 5'-phosphate
   enzyme: branched chain amino acid transaminase, gene not recorded; inhibited by 3-methyl-2-oxobutanoate, (S)-3-methyl-2-oxopentanoate, 4-methyl-2-oxopentanoate
   enzyme: valine transaminase [Escherichia coli], encoded by ilvE (b3770); cofactors: pyridoxal 5'-phosphate; located in cytosol
   enzyme: L-valine:2-oxoglutarate aminotransferase [Methanococcus aeolicus], encoded by ilvE (A6UWA0)
   enzyme: L-valine:2-oxoglutarate aminotransferase [Saccharomyces cerevisiae], encoded by BAT1 (YHR208W)
2. pyruvate + L-valine <=> L-alanine + 3-methyl-2-oxobutanoate (EC 2.6.1.66; VALINE-PYRUVATE-AMINOTRANSFER-RXN)
   enzyme: valine—pyruvate aminotransferase [Escherichia coli], encoded by avtA (b3572); cofactors: pyridoxal 5'-phosphate; inhibited by 3-chloro-L-alanine; located in cytosol

Genes (3): ilvE, BAT1, avtA

Identifier: ALANINE-VALINESYN-PWY
Pathway class: L-alanine Biosynthesis
Part of: superpathway of L-alanine biosynthesis
Linked pathways: 3-methyl-2-oxobutanoate -> L-valine biosynthesis
Expected taxonomic range: Bacteria
